7beta-hydroxy-3-oxochol-4-enate (cpd45771) in ModelSEED biochemistry

formula C24H35O4, charge -1, mass 387.538; SMILES C[C@H](CCC(=O)[O-])[C@H]1CC[C@H]2[C@@H]3[C@@H](O)C=C4CC(=O)CC[C@]4(C)[C@H]3CC[C@]12C; InChIKey TWFBYOYWZNNYFK-HRZOSYEASA-M

MetaCyc CPD-23245

Formed in:
- Cholate + 7beta-hydroxy-3-oxochol-4-en-24-oyl-CoA <=> Choloyl-CoA + 7beta-hydroxy-3-oxochol-4-enate (rxn59441)
Consumed in:
- 7beta-hydroxy-3-oxochol-4-enate => H2O + 3-oxochola-4,6-dien-24-oate (rxn59877)